Ortholog: glycosyltransferase-like protein LARGE
KEGG ortholog K09668
Symbol: LARGE
EC: 2.4.2.-, 2.4.1.-

[Reactions catalysed]
  G13096 + UDP-D-xylose <=> G13097 + UDP (R12297)
  G13097 + UDP-D-glucuronate <=> G13098 + UDP (R12298)

[Pathways]
  Mannose type O-glycan biosynthesis (map00515)
  Metabolic pathways (map01100)

[Modules]
  O-glycan biosynthesis, mannose type (core M3) (M00872)

[Diseases]
  Muscular dystrophy-dystroglycanopathy type A (H00120)
  Muscular dystrophy-dystroglycanopathy type B (H01960)
  Congenital muscular dystrophy type 1D (H01962)
  Muscular dystrophy-dystroglycanopathy (H02307)

[Functional classification]
  KEGG Orthology (KO) > Brite Hierarchies > Protein families: metabolism > Glycosyltransferases
  Glycosyltransferases > Glycan extension > O-Glycan
  Glycosyltransferase reactions [br08203.html] > Glucuronyltransferase reactions
  Glycosyltransferase reactions [br08203.html] > Xylosyltransferase reactions

[Genes in model organisms]
  Homo sapiens (human): LARGE2, LARGE1
  Mus musculus (house mouse): Large1, Large2
  Caenorhabditis elegans (nematode): lge-1
  Rattus norvegicus (rat): Large2, Large1
  Danio rerio (zebrafish): large1, large2

[Cross-references]
  CAZy: GT8 GT49

[References]
  Grewal PK et al. Characterization of the LARGE family of putative glycosyltransferases associated with dystroglycanopathies. Glycobiology 15:912-23 (2005) doi:10.1093/glycob/cwi094
  Brockington M et al. Localization and functional analysis of the LARGE family of glycosyltransferases: significance for muscular dystrophy. Hum Mol Genet 14:657-65 (2005) doi:10.1093/hmg/ddi062
